CDK4/6 pathway and FOXO3-FOXM1 axis: Cyclin D-CDK4/6 complex phosphorylates FOXM1 transcription factor which is involved in expression of G1/S phase genes
Novel Therapeutic Strategies for CDK4/6 Inhibitors in Metastatic Castrate-Resistant Prostate Cancer. Adam M Kase, et al. Onco Targets Ther. 2020;13:10499-10513. PMC7576355, F2

CDK4/6 pathway and FOXO3-FOXM1 axis: Cyclin D-CDK4/6 complex phosphorylates FOXM1 transcription factor which is involved in expression of G1/S phase genes. FOXM1 also up-regulates genes involved in the homologous recombination Repair (HRR) pathway. FOXO3, when acting as a tumor suppressor gene, inactivates FOXM1. The tumor suppressor activity is regulated by PI3K/AKT and Ras-MEK. Multiple therapeutics have been shown to have activity in the FOXO3-FOXM1 axis. PARP inhibitors can increase FOXM1 expression and nuclear localization. PARP is involved with base excision repair (BER), however, if PARP is inhibited single stranded breaks accumulate and double stranded breaks occur making the cell rely on HRR. If HRR is deficient, by mutation (i.e BRCA), then synthetic lethality occurs in the presence of PARP inhibition.

Candidate Homo sapiens genes, from OCR of the figure and alias matching: AR, CDK6, CDK4, FOXO3, FOXM1, TP53
